RHEA:61364: dehydroepiandrosterone 3-sulfate(in) + ATP + H2O = dehydroepiandrosterone 3-sulfate(out) + ADP + phosphate + H(+)

Left side:
- dehydroepiandrosterone 3-sulfate [dehydroepiandrosterone sulfate(1−)] (inside): CHEBI:57905; formula C19H27O5S, charge -1; SMILES C[C@]12CC[C@H](OS(=O)(=O)[O-])CC1=CC[C@@H]1[C@@H]2CC[C@]2(C)C(=O)CC[C@@H]12
- ATP [ATP(4−)]: CHEBI:30616; formula C10H12N5O13P3, charge -4; SMILES Nc1ncnc2c1ncn2[C@@H]1O[C@H](COP(=O)([O-])OP(=O)([O-])OP(=O)([O-])[O-])[C@@H](O)[C@H]1O
- H2O [water]: CHEBI:15377; formula H2O, charge 0; SMILES O
Right side:
- dehydroepiandrosterone 3-sulfate [dehydroepiandrosterone sulfate(1−)] (outside): CHEBI:57905; formula C19H27O5S, charge -1; SMILES C[C@]12CC[C@H](OS(=O)(=O)[O-])CC1=CC[C@@H]1[C@@H]2CC[C@]2(C)C(=O)CC[C@@H]12
- ADP [ADP(3−)]: CHEBI:456216; formula C10H12N5O10P2, charge -3; SMILES Nc1ncnc2c1ncn2[C@@H]1O[C@H](COP(=O)([O-])OP(=O)([O-])[O-])[C@@H](O)[C@H]1O
- phosphate [hydrogenphosphate]: CHEBI:43474; formula HO4P, charge -2; SMILES O=P([O-])([O-])O
- H(+) [hydron]: CHEBI:15378; formula H, charge 1; SMILES [H+]
Reaction SMILES (left to right): [H][C@@]12CC=C3C[C@@H](OS(=O)(=O)[O-])CC[C@]3(C)[C@@]1([H])CC[C@]1(C)C(=O)CC[C@@]21[H].NC1=NC=NC2=C1N=CN2[C@@H]1O[C@H](COP(=O)([O-])OP(=O)([O-])OP(=O)([O-])[O-])[C@@H](O)[C@H]1O.[H]O[H]>>[H][C@@]12CC=C3C[C@@H](OS(=O)(=O)[O-])CC[C@]3(C)[C@@]1([H])CC[C@]1(C)C(=O)CC[C@@]21[H].NC1=NC=NC2=C1N=CN2[C@@H]1O[C@H](COP(=O)([O-])OP(=O)([O-])[O-])[C@@H](O)[C@H]1O.O=P([O-])([O-])O.[H+]
Status: approved, transport across a membrane, chemically balanced.

Enzymes curated in Swiss-Prot (14 proteins, 6 organisms):
- Homo sapiens (Human): ABCC3, ATP-binding cassette sub-family C member 3 (O15438; physiological direction left-to-right; experimental; PMID:15083066, PMID:37485728, PMID:39993711); ABCC4, ATP-binding cassette sub-family C member 4 (O15439; physiological direction left-to-right; experimental; PMID:12523936, PMID:39993711); ABCC11, ATP-binding cassette sub-family C member 11 (Q96J66; physiological direction left-to-right; experimental; PMID:15537867, PMID:16359813, PMID:25896536); ABCG2, Broad substrate specificity ATP-binding cassette transporter ABCG2 (Q9UNQ0; physiological direction left-to-right; experimental; PMID:12682043, PMID:39993711)
- Bos taurus (Bovine): ABCC4, ATP-binding cassette sub-family C member 4 (A0AAA9T569; by similarity); ABCG2, Broad substrate specificity ATP-binding cassette transporter ABCG2 (Q4GZT4; physiological direction left-to-right; by similarity)
- Macaca mulatta (Rhesus macaque): ABCG2, Broad substrate specificity ATP-binding cassette transporter ABCG2 (Q5MB13; physiological direction left-to-right; by similarity)
- Mus musculus (Mouse): Abcc3, ATP-binding cassette sub-family C member 3 (B2RX12; physiological direction left-to-right; by similarity); Abcc4, ATP-binding cassette sub-family C member 4 (E9Q236; physiological direction left-to-right; by similarity); Abcg2, Broad substrate specificity ATP-binding cassette transporter ABCG2 (Q7TMS5; physiological direction left-to-right; by similarity)
- Rattus norvegicus (Rat): Abcc4, ATP-binding cassette subfamily C member 4 (F1M3J4; physiological direction left-to-right; by similarity); Abcc3, ATP-binding cassette sub-family C member 3 (O88563; physiological direction left-to-right; by similarity); Abcg2, Broad substrate specificity ATP-binding cassette transporter ABCG2 (Q80W57; physiological direction left-to-right; by similarity)
- Sus scrofa (Pig): ABCG2, Broad substrate specificity ATP-binding cassette transporter ABCG2 (Q8MIB3; physiological direction left-to-right; by similarity)

Literature: PMID:12682043, PMID:39993711
